Organism: Clostridium leptum DSM 753
Source: RegPrecise 3
Regulator type: RNA regulatory element
Size: 2 genes in 1 operons
Method: comparative genomics reconstruction; positions are relative to the first gene's start codon

Regulated operons:
Operon pheS-pheT
  Element: AGAGAACGCAGTGAA... at -317 (score 117.3)
  pheS (CLOLEP_02088): Phenylalanyl-tRNA synthetase alpha chain (EC 6.1.1.20)
  pheT (CLOLEP_02087): Phenylalanyl-tRNA synthetase beta chain (EC 6.1.1.20)

Regulon: T-box(Phe) regulon
Biological process: Amino acid metabolism
Effector: Phe-tRNA
Regulator family: RF00230
Regulog: T-box(Phe) - Clostridiaceae
